Organism: Columba livia (Rock dove)

Sub-pathway: (S)-lactate from pyruvate
Step 1 of 1: L-lactate dehydrogenase A chain, gene LDHA, UniProt Q9PW07, EC 1.1.1.27
  (S)-lactate + NAD(+) <=> pyruvate + NADH + H(+) [RHEA:23444]
  Location: Cytoplasm
  Function: Interconverts simultaneously and stereospecifically pyruvate and lactate with concomitant interconversion of NADH and NAD(+).
  Evidence for the pathway: by similarity
Step 1 of 1: L-lactate dehydrogenase B chain, gene LDHB, UniProt Q9PW04, EC 1.1.1.27
  (S)-lactate + NAD(+) <=> pyruvate + NADH + H(+) [RHEA:23444]
  Location: Cytoplasm
  Function: Interconverts simultaneously and stereospecifically pyruvate and lactate with concomitant interconversion of NADH and NAD(+).
  Evidence for the pathway: by similarity

Pathway: pyruvate fermentation to lactate (fermentation) in Columba livia (Rock dove).
